RHEA:78551: Li(+)(in) = Li(+)(out)

Left side:
- Li(+) [lithium(1+)] (inside): CHEBI:49713; formula Li, charge 1; SMILES [Li+]
Right side:
- Li(+) [lithium(1+)] (outside): CHEBI:49713; formula Li, charge 1; SMILES [Li+]
Reaction SMILES (left to right): [Li+]>>[Li+]
Status: approved, transport across a membrane, chemically balanced.

Enzymes curated in Swiss-Prot (80 proteins, 14 organisms):
- Bos taurus (Bovine): TRPC1, Short transient receptor potential channel 1 (O18784; by similarity); TRPC4, Short transient receptor potential channel 4 (P79100; by similarity); CNGA1, Cyclic nucleotide-gated channel alpha-1 (Q00194; experimental; PMID:2481236); CNGA2, Cyclic nucleotide-gated channel alpha-2 (Q03041; by similarity); KCNK1, Potassium channel subfamily K member 1 (Q0P5A0; by similarity); CNGB1, Cyclic nucleotide-gated channel beta-1 (Q28181; by similarity); CNGA3, Cyclic nucleotide-gated channel alpha-3 (Q29441; experimental; PMID:7512693, PMID:8170936); CLDN15, Claudin-15 (Q2KIY2; by similarity); CLDN10, Claudin-10 (Q5E9L0; by similarity); CLDN2, Claudin-2 (Q765P1; by similarity); CLDN16, Claudin-16 (Q9XT98; by similarity)
- Gallus gallus (Chicken): ASIC1, Acid-sensing ion channel 1 (Q1XA76; experimental; PMID:24507937)
- Homo sapiens (Human): KCNK1, Potassium channel subfamily K member 1 (O00180; experimental; PMID:21653227); CNGA1, Cyclic nucleotide-gated channel alpha-1 (P29973; by similarity); GRIA1, Glutamate receptor 1 (P42261; by similarity); TRPC1, Short transient receptor potential channel 1 (P48995; experimental; PMID:39478185); CLDN15, Claudin-15 (P56746; experimental; PMID:31188544, PMID:35650657); CLDN2, Claudin-2 (P57739; experimental; PMID:20460438); ASIC1, Acid-sensing ion channel 1 (P78348; experimental; PMID:21036899); CLDN10, Claudin-10 (P78369; experimental; PMID:19383724, PMID:35650657); CNGB1, Cyclic nucleotide-gated channel beta-1 (Q14028; by similarity); CNGA2, Cyclic nucleotide-gated channel alpha-2 (Q16280; by similarity); CNGA3, Cyclic nucleotide-gated channel alpha-3 (Q16281; experimental; PMID:12815043); ASIC2, Acid-sensing ion channel 2 (Q16515; by similarity); CALHM1, Calcium homeostasis modulator protein 1 (Q8IU99; experimental; PMID:23300080); CNGA4, Cyclic nucleotide-gated channel alpha-4 (Q8IV77; by similarity); CLDN19, Claudin-19 (Q8N6F1; by similarity); CNGB3, Cyclic nucleotide-gated channel beta-3 (Q9NQW8; experimental; PMID:12815043); ASIC5, Bile acid-sensitive ion channel (Q9NY37; by similarity); TRPC4, Short transient receptor potential channel 4 (Q9UBN4; experimental; PMID:39478185); CLDN16, Claudin-16 (Q9Y5I7; experimental; PMID:16234325)
- Mus musculus (Mouse): Calhm1, Calcium homeostasis modulator protein 1 (D3Z291; by similarity); Cngb1, Cyclic nucleotide-gated channel beta-1 (E1AZ71; by similarity); Kcnk1, Potassium channel subfamily K member 1 (O08581; by similarity); Cldn2, Claudin-2 (O88552; experimental; PMID:19114638); Gria1, Glutamate receptor 1 (P23818; by similarity); Cnga1, Cyclic nucleotide-gated channel alpha-1 (P29974; by similarity); Cnga4, Cyclic nucleotide-gated channel alpha-4 (Q3UW12; by similarity); Trpc1, Short transient receptor potential channel 1 (Q61056; by similarity); Cnga2, Cyclic nucleotide-gated channel alpha-2 (Q62398; by similarity); Asic1, Acid-sensing ion channel 1 (Q6NXK8; experimental; PMID:21036899); Asic2, Acid-sensing ion channel 2 (Q925H0; by similarity); Cldn16, Claudin-16 (Q925N4; experimental; PMID:17442678); Cldn19, Claudin-19 (Q9ET38; by similarity); Cnga3, Cyclic nucleotide-gated channel alpha-3 (Q9JJZ8; by similarity); Cngb3, Cyclic nucleotide-gated channel beta-3 (Q9JJZ9; by similarity); Trpc4, Short transient receptor potential channel 4 (Q9QUQ5; by similarity); Asic5, Bile acid-sensitive ion channel (Q9R0Y1; by similarity); Cldn15, Claudin-15 (Q9Z0S5; experimental; PMID:20727355); Cldn10, Claudin-10 (Q9Z0S6; experimental; PMID:19383724, PMID:20460438)
- Opsanus tau (Oyster toadfish) (Gadus tau): asic1, Acid-sensing ion channel 1 (Q7T1N4; experimental; PMID:12947112)
- Rattus norvegicus (Rat): Cngb1, Cyclic nucleotide-gated channel beta-1 (A0A8I5ZN27; by similarity); Cldn15, Claudin-15 (D3ZQJ0; by similarity); Trpc4, Short transient receptor potential channel 4 (O35119; by similarity); Gria1, Glutamate receptor 1 (P19490; experimental; PMID:11773314, PMID:1709304); Asic1, Acid-sensing ion channel 1 (P55926; experimental; PMID:11448963, PMID:9062189); Cnga2, Cyclic nucleotide-gated channel alpha-2 (Q00195; by similarity); Cldn19, Claudin-19 (Q5QT56; by similarity); Cnga1, Cyclic nucleotide-gated channel alpha-1 (Q62927; by similarity); Asic2, Acid-sensing ion channel 2 (Q62962; experimental; PMID:8631835, PMID:9360943, PMID:9368048); Cnga4, Cyclic nucleotide-gated channel alpha-4 (Q64359; by similarity); Cldn16, Claudin-16 (Q91Y55; by similarity); Cnga3, Cyclic nucleotide-gated channel alpha-3 (Q9ER33; experimental; PMID:11387380); Trpc1, Short transient receptor potential channel 1 (Q9QX01; by similarity); Asic5, Bile acid-sensitive ion channel (Q9R0W5; curator inference; PMID:10457052); Kcnk1, Potassium channel subfamily K member 1 (Q9Z2T2; curator inference; PMID:19571146)
- Caenorhabditis elegans: asic-1, Degenerin-like protein asic-1 (O01635; by similarity)
- Canis lupus familiaris (Dog) (Canis familiaris): CNGA1, Cyclic nucleotide-gated channel alpha-1 (Q28279; by similarity); CNGB3, Cyclic nucleotide-gated channel beta-3 (Q8MJD7; by similarity); CLDN2, Claudin-2 (Q95KM6; by similarity)
- Cavia porcellus (Guinea pig): KCNK1, Potassium channel subfamily K member 1 (Q8R454; by similarity)
- Danio rerio (Zebrafish) (Brachydanio rerio): asic1c, Acid-sensing ion channel 1C (Q708S6; by similarity); asic1a, Acid-sensing ion channel 1A (Q708S7; by similarity); asic1b, Acid-sensing ion channel 1B (Q708S8; by similarity)
- Macaca fascicularis (Crab-eating macaque) (Cynomolgus monkey): GRIA1, Glutamate receptor 1 (Q38PU8; by similarity)
- Oryctolagus cuniculus (Rabbit): CNGA2, Cyclic nucleotide-gated channel alpha-2 (Q28718; by similarity); KCNK1, Potassium channel subfamily K member 1 (Q5UE96; by similarity)
- Oryzias latipes (Japanese rice fish) (Japanese killifish): CALHM1, Calcium homeostasis modulator 1 (H2MCM1; by similarity)
- Pongo abelii (Sumatran orangutan) (Pongo pygmaeus abelii): CLDN10, Claudin-10 (Q5R8E5; by similarity); KCNK1, Potassium channel subfamily K member 1 (Q5RD07; by similarity)

Literature: PMID:7512693, PMID:11387380, PMID:12815043
